Dehydroalanine (cpd01495) in ModelSEED biochemistry

formula C3H5NO2, charge 0, mass 87.0; SMILES CC(=[NH2+])C(=O)[O-]; InChIKey DUAWRLXHCUAWMK-UHFFFAOYSA-N

Synonyms: 2,3-didehydroalanine; 2-Aminoacrylate; 2-aminoacrylate; 2-aminoacrylic acid; 2-aminoprop-2-enoate; alpha,beta-dehydroalanine; alpha-aminoacrylate; anhydroserine 2-aminopropenoic acid

KEGG C02218; MetaCyc 2-AMINOACRYLATE; ChEBI 76565; BiGG 2amac

Formed in:
- L-Serine <=> H2O + Dehydroalanine (rxn00426, EC 4.3.1.17)
- Adenosine 3-5-bisphosphate + L-Cysteate => 3-phosphoadenylylsulfate + H+ + Dehydroalanine (rxn01759)
- H2O2 + 2 L-Diiodotyrosine => 2 H2O + T4 + Dehydroalanine (rxn02295, EC 1.11.1.8)
- H2O2 + L-Diiodotyrosine + 3-Iodo-L-tyrosine => 2 H2O + Dehydroalanine + T3 (rxn02779, EC 1.11.1.8)
- S-Alkyl-L-cysteine S-oxide <=> Dehydroalanine + Alkyl sulfenate (rxn06517, EC 4.4.1.4)
- S-Alkyl-L-Cysteine-S-Oxides <=> Dehydroalanine + Alkyl-Sulfenates (rxn19143, EC 4.4.1.4)
- Alliin <=> Dehydroalanine + allylsulfenate (rxn25219, EC 4.4.1.4)
- S-fenclorimyl-L-cysteine <=> H+ + Dehydroalanine + 6-chloro-2-phenyl-4-sulfanylpyrimidine (rxn40947)
- S-(4-hydroxy-1-methylpentanyl)-L-cysteine <=> Dehydroalanine + 3-mercapto-3-methyl-1-butanol (rxn41310)
- 4-methyl-4-sulfanylpentan-2-one-[Cys] conjugate <=> Dehydroalanine + 4-MMP (rxn42258)
- L-Cystathionine <=> Homocysteine + Dehydroalanine (rxn42332)
- 3-(ethylsulfinyl)-L-alanine <=> Dehydroalanine + ethylsulfenate (rxn42541)
- Selenocystathionine <=> Dehydroalanine + Selenohomocysteine (rxn43082)
- 3-sulfanylpentan-1-ol-[Cys] conjugate <=> Dehydroalanine + 3-sulfanylpentan-1-ol (rxn43492)
- H+ + O-Carbamoyl-L-serine => CO2 + NH3 + Dehydroalanine (rxn43545)
- S-Alkyl-L-Cysteines <=> Dehydroalanine + Alkyl-Thiols (rxn43807)
- Djenkolate <=> Dehydroalanine + S-(mercaptomethyl)-L-cysteine (rxn44489)
- 3-Chloro-L-alanine <=> H+ + Cl- + Dehydroalanine (rxn44667)
- S-benzyl-L-cysteine sulfoxide <=> Dehydroalanine + PMSA (rxn44843)
- L-Tyrosine <=> Phenol + Dehydroalanine (rxn44864)
- 3-methylsulfinyl-L-alanine <=> Dehydroalanine + methanesulfenate (rxn45266)
- S-benzyl-L-cysteine <=> Dehydroalanine + (mercaptomethyl)benzene (rxn45401)
- (E)-S-(1-butenyl) cysteine S-oxide <=> Dehydroalanine + 1-butenesulfenate (rxn45456)
- D-Serine <=> H2O + Dehydroalanine (rxn45458)
- 4-methyl-4-sulfanylpentan-2-ol-[Cys] conjugate <=> Dehydroalanine + 4-methyl-4-sulfanylpentan-2-ol (rxn45710)
- 3-sulfanylhexan-1-ol-[Cys] conjugate <=> Dehydroalanine + 3-sulfanylhexan-1-ol (rxn46015)
- 3-(Ethylthio)alanine <=> Dehydroalanine + ethanethiol (rxn46357)
- 2-hydroxyethiin <=> Dehydroalanine + 2-(hydroxysulfanyl)ethanol (rxn46393)
- S-(6-hydroxy-4-methylhexan-4-yl)-L-cysteine <=> Dehydroalanine + 3-methyl-3-sulfanylhexan-1-ol (rxn46682)
- S-(4-hydroxy-3-methylbutan-2-yl)-L-cysteine <=> Dehydroalanine + 2-methyl-3-sulfanylbutan-1-ol (rxn46721)
- L-Cysteate => Sulfite + Dehydroalanine (rxn46747)
- S-Substituted-L-Cysteines <=> Dehydroalanine + Thiols (rxn47189)
- D-Cysteine => H+ + H2S + Dehydroalanine (rxn47261)
- PRENSCO <=> Dehydroalanine + 1-propenylsulfenate (rxn47872)
- L-Cysteine <=> H+ + H2S + Dehydroalanine (rxn47875)
- S-Alkyl-L-cysteine <=> Dehydroalanine + Thiol (rxn51642)
- S-[(E)-Prop-1-enyl]-L-cysteine S-oxide <=> Dehydroalanine + 1-propenylsulfenate (rxn56695)
Consumed in:
- H2O + Dehydroalanine => NH3 + Pyruvate (rxn14245, EC 4.3.1.17)
- Dehydroalanine <=> 2-iminopropanoate (rxn41492)
- indol + Dehydroalanine => L-Tryptophan (rxn41531)
- Thiocysteine + Dehydroalanine => Cystine (rxn42073)
- Thiocysteine + Dehydroalanine => L-Cystine (rxn53243)